methoxy mycolate (2 cyclopropanated rings) (cpd15991) in ModelSEED biochemistry

formula C84H163O3, charge -1, mass 1219.0

BiGG mmycolate

Formed in:
- 2 H2O + carboxy hexacosanoyl-CoA + cyclopropanated methoxy-meroacid AMP (2 cyclopropane rings) <=> CoA + CO2 + AMP + 2 H+ + methoxy mycolate (2 cyclopropanated rings) (rxn10646)
Consumed in:
- methoxy mycolate (2 cyclopropanated rings) <=> mycolate compounds (all) (rxn10635)
- 2 H+ + TRHL + methoxy mycolate (2 cyclopropanated rings) + mycolate (2 cyclopropanated rings) <=> H2O + trehalose dimycolate (alpha mycolate+methoxymycolate) (rxn10748)
- methoxy mycolate (2 cyclopropanated rings) + M_Polyprenyl_mannose <=> M_PPM_methoxy_mycolate__2_cyclopropanated_rings (rxn11360)